Left side:
- alpha-maltopentaose [α-maltopentaose]: CHEBI:61952; formula C30H52O26, charge 0; SMILES OC[C@H]1O[C@H](O[C@H]2[C@H](O)[C@@H](O)[C@@H](O[C@H]3[C@H](O)[C@@H](O)[C@@H](O[C@H]4[C@H](O)[C@@H](O)[C@@H](O[C@H]5[C@H](O)[C@@H](O)[C@@H](O)O[C@@H]5CO)O[C@@H]4CO)O[C@@H]3CO)O[C@@H]2CO)[C@H](O)[C@@H](O)[C@@H]1O
- phosphate [hydrogenphosphate]: CHEBI:43474; formula HO4P, charge -2; SMILES O=P([O-])([O-])O
Right side:
- alpha-maltotetraose [α-maltotetraose]: CHEBI:61988; formula C24H42O21, charge 0; SMILES OC[C@H]1O[C@H](O[C@H]2[C@H](O)[C@@H](O)[C@@H](O[C@H]3[C@H](O)[C@@H](O)[C@@H](O[C@H]4[C@H](O)[C@@H](O)[C@@H](O)O[C@@H]4CO)O[C@@H]3CO)O[C@@H]2CO)[C@H](O)[C@@H](O)[C@@H]1O
- alpha-D-glucose 1-phosphate [α-D-glucose 1-phosphate(2−)]: CHEBI:58601; formula C6H11O9P, charge -2; SMILES O=P([O-])([O-])O[C@H]1O[C@H](CO)[C@@H](O)[C@H](O)[C@H]1O
Reaction SMILES (left to right): OC[C@H]1O[C@H](O[C@H]2[C@H](O)[C@@H](O)[C@@H](O[C@H]3[C@H](O)[C@@H](O)[C@@H](O[C@H]4[C@H](O)[C@@H](O)[C@@H](O[C@H]5[C@H](O)[C@@H](O)[C@@H](O)O[C@@H]5CO)O[C@@H]4CO)O[C@@H]3CO)O[C@@H]2CO)[C@H](O)[C@@H](O)[C@@H]1O.O=P([O-])([O-])O>>OC[C@H]1O[C@H](O[C@H]2[C@H](O)[C@@H](O)[C@@H](O[C@H]3[C@H](O)[C@@H](O)[C@@H](O[C@H]4[C@H](O)[C@@H](O)[C@@H](O)O[C@@H]4CO)O[C@@H]3CO)O[C@@H]2CO)[C@H](O)[C@@H](O)[C@@H]1O.O=P([O-])([O-])O[C@H]1O[C@H](CO)[C@@H](O)[C@H](O)[C@H]1O
Status: approved, chemically balanced.

Literature: PMID:9529892

These participants make up RHEA:29647: alpha-maltopentaose + phosphate = alpha-maltotetraose + alpha-D-glucose 1-phosphate
